Relations of Homo sapiens KRTAP1-1 in Comparative Toxicogenomics Database, through Pathway Commons

KRTAP1-1 is affected by Resveratrol [PMID 23557933]; aflatoxin B1 [PMID 27153756]; cadmium atom [PMID 35301059]; diallyl trisulfide [PMID 34995734]; valproic acid [PMID 29154799].